MNXR165776: alpha-1,3-mannosyl-glycoprotein 4-beta-N-acetylglucosaminyltransferase

Reaction: N(4)-{beta-D-GlcNAc-(1->2)-alpha-D-Man-(1->3)-[beta-D-GlcNAc-(1->2)-alpha-D-Man-(1->6)]-beta-D-Man-(1->4)-beta-D-GlcNAc-(1->4)-beta-D-GlcNAc}-L-asparaginyl-[protein] + UDP-N-acetyl-alpha-D-glucosamine = N(4)-{beta-D-GlcNAc-(1->2)-[beta-D-GlcNAc-(1->4)]-alpha-D-Man-(1->3)-[beta-D-GlcNAc-(1->2)-alpha-D-Man-(1->6)]-beta-D-Man-(1->4)-beta-D-GlcNAc-(1->4)-beta-D-GlcNAc}-L-asparaginyl-[protein] + UDP
Not balanced or not checked.
Compounds:
- N(4)-{beta-D-GlcNAc-(1->2)-alpha-D-Man-(1->3)-[beta-D-GlcNAc-(1->2)-alpha-D-Man-(1->6)]-beta-D-Man-(1->4)-beta-D-GlcNAc-(1->4)-beta-D-GlcNAc}-L-asparaginyl-[protein] (MNXM1090655; rheaG:13526)
- UDP-N-acetyl-alpha-D-glucosamine (MNXM1104529; chebi:57705), C17H25N3O17P2, charge -2, SMILES CC(=O)N[C@H]1[C@@H](OP(=O)([O-])OP(=O)([O-])OC[C@H]2O[C@@H](N3C=CC(=O)NC3=O)[C@H](O)[C@@H]2O)O[C@H](CO)[C@@H](O)[C@@H]1O
- N(4)-{beta-D-GlcNAc-(1->2)-[beta-D-GlcNAc-(1->4)]-alpha-D-Man-(1->3)-[beta-D-GlcNAc-(1->2)-alpha-D-Man-(1->6)]-beta-D-Man-(1->4)-beta-D-GlcNAc-(1->4)-beta-D-GlcNAc}-L-asparaginyl-[protein] (MNXM1090871; rheaG:14374)
- UDP (MNXM1102128; chebi:58223), C9H11N2O12P2, charge -3, SMILES O=C1C=CN([C@@H]2O[C@H](COP(=O)([O-])OP(=O)([O-])[O-])[C@@H](O)[C@H]2O)C(=O)N1
EC numbers: 2.4.1.145 (alpha-1,3-mannosyl-glycoprotein 4-beta-N-acetylglucosaminyltransferase)

The same reaction in each source database:
- Rhea 16057: N(4)-{beta-D-GlcNAc-(1->2)-alpha-D-Man-(1->3)-[beta-D-GlcNAc-(1->2)-alpha-D-Man-(1->6)]-beta-D-Man-(1->4)-beta-D-GlcNAc-(1->4)-beta-D-GlcNAc}-L-asparaginyl-[protein] + UDP-N-acetyl-alpha-D-glucosamine = N(4)-{beta-D-GlcNAc-(1->2)-[beta-D-GlcNAc-(1->4)]-alpha-D-Man-(1->3)-[beta-D-GlcNAc-(1->2)-alpha-D-Man-(1->6)]-beta-D-Man-(1->4)-beta-D-GlcNAc-(1->4)-beta-D-GlcNAc}-L-asparaginyl-[protein] + UDP + H(+)
